# NADH-ubiquinone oxidoreductase chain 4L (gene MT-ND4L, UniProt P03901, HMDBP00132); also called NADH dehydrogenase subunit 4L

Organism: Homo sapiens
EC: 7.1.1.2
Location: Mitochondrion membrane; Multi-pass membrane protein
General function: Involved in oxidoreductase activity, acting on NADH or NADPH
Specific function: Core subunit of the mitochondrial membrane respiratory chain NADH dehydrogenase (Complex I) that is believed to belong to the minimal assembly required for catalysis. Complex I functions in the transfer of electrons from NADH to the respiratory chain. The immediate electron acceptor for the enzyme is believed to be ubiquinone (By similarity).
Domains: Oxidored_q2 (PF00420)

## Reactions
QH2 + Acceptor = Ubiquinone-2 + Reduced acceptor (experimental data; R02166)

## Associated metabolites
NAD; NADH; Sulfide; Fe2+; FAD; QH2; Ubiquinone-1; Ubiquinone-2; Ubiquinol 8; Coenzyme Q10; QH(2)

## Pathways
Oxidative phosphorylation (map00190); Parkinson disease (map05012)

## Gene Ontology
Biological process: small molecule metabolic process; mitochondrial electron transport, NADH to ubiquinone
Cellular component: integral to membrane; mitochondrial respiratory chain complex I
Function: catalytic activity; oxidoreductase activity; oxidoreductase activity, acting on nadh or nadph
Molecular function: NADH dehydrogenase (ubiquinone) activity
Process: metabolic process; cellular metabolic process; electron transport chain; oxidation reduction; generation of precursor metabolites and energy; atp synthesis coupled electron transport; respiratory electron transport chain

## References
PMID 7219534, PMID 7530363, PMID 12949126, PMID 11130070, PMID 12840039, PMID 14760490, PMID 3921850, PMID 1757091, PMID 8919866, PMID 8680405, PMID 9806551